CMKLR1 (chemokine-like receptor 1)
Signalling relations curated in SPIKE. Organism: Homo sapiens.

Member of: Rhodopsin-gamma (family)